2,4,6-tris(dimethylaminomethyl)phenol
Rattus norvegicus, Comparative Toxicogenomics Database, MeSH C079270

2,4,6-tris(dimethylaminomethyl)phenol results in increased expression of mRNA:
- Gfap (PMID 22954530)
